Pathway: glycerophospholipid metabolism
Organism: Mycoplasma mobile (strain ATCC 43663 / 163K / NCTC 11711) (Mesomycoplasma mobile)

Class: Membrane lipid metabolism

Member: Glycerol-3-phosphate dehydrogenase [NAD(P)+], gene gpsA (MMOB4820), UniProt Q6KHG2, EC 1.1.1.94
  dihydroxyacetone phosphate + NADH + H(+) => sn-glycerol 3-phosphate + NAD(+) [RHEA:11092]
  dihydroxyacetone phosphate + NADPH + H(+) => sn-glycerol 3-phosphate + NADP(+) [RHEA:11096]
  Location: Cytoplasm
  Function: Catalyzes the reduction of the glycolytic intermediate dihydroxyacetone phosphate (DHAP) to sn-glycerol 3-phosphate (G3P), the key precursor for phospholipid synthesis.
  Evidence for the pathway: by sequence model
